Organism: Homo sapiens
Source: TRRUST v2
Content: regulatory links found by sentence-based text mining and checked by hand

Activated targets (2):
- SRPX (sushi repeat containing protein X-linked): PMID 20858596
- PLAUR (plasminogen activator, urokinase receptor): PMID 20858596, 21711233

Repressed targets (3):
- CNTNAP2 (contactin associated protein 2): PMID 18987364, 19582487
- MET (MET proto-oncogene, receptor tyrosine kinase): PMID 21832174
- NKX2-1 (NK2 homeobox 1): PMID 18239190

Targets, direction not stated (1):
- SRPX2 (sushi repeat containing protein X-linked 2): PMID 20858596, 21711233

Transcription factor: FOXP2 (forkhead box P2)
